iECO26_1355: Transport, Outer Membrane Porin (part 1 of 2)
Organism: Escherichia coli O26:H11 str. 11368
271 reactions and 7 genes.

reaction | equation | compartment | EC | gene rule | PMID
2,3-diaminopropionate transport via diffusion | 2,3-diaminopropionate [extracellular space] <=> 2,3-diaminopropionate [periplasm] | several | - | phoE [ECO26_0297] or ompF [ECO26_1056] or ompN [ECO26_1980] or ompC [ECO26_3142] | -
Meso-2,6-Diaminoheptanedioate transport via diffusion (extracellular to periplasm) | Meso-2,6-Diaminoheptanedioate [extracellular space] <=> Meso-2,6-Diaminoheptanedioate [periplasm] | several | - | phoE [ECO26_0297] or ompF [ECO26_1056] or ompN [ECO26_1980] or ompC [ECO26_3142] | -
(R)-Propane-1,2-diol transport via diffusion (extracellular to periplasm) | (R)-Propane-1,2-diol [extracellular space] <=> (R)-Propane-1,2-diol [periplasm] | several | - | phoE [ECO26_0297] or ompF [ECO26_1056] or ompN [ECO26_1980] or ompC [ECO26_3142] | -
(S)-Propane-1,2-diol transport via diffusion (extracellular to periplasm) | (S)-Propane-1,2-diol [extracellular space] <=> (S)-Propane-1,2-diol [periplasm] | several | - | phoE [ECO26_0297] or ompF [ECO26_1056] or ompN [ECO26_1980] or ompC [ECO26_3142] | -
Dihydroxyphenylacetaldehyde transport via diffusion (extracellular to periplasm) | 3,4-Dihydroxyphenylacetaldehyde [extracellular space] <=> 3,4-Dihydroxyphenylacetaldehyde [periplasm] | several | - | phoE [ECO26_0297] or ompF [ECO26_1056] or ompN [ECO26_1980] or ompC [ECO26_3142] | -
3AMP transport via diffusion (extracellular to periplasm) | 3 AMP [extracellular space] <=> 3 AMP [periplasm] | several | - | phoE [ECO26_0297] or ompF [ECO26_1056] or ompN [ECO26_1980] or ompC [ECO26_3142] | -
3CMP transport via diffusion (extracellular to periplasm) | 3 CMP [extracellular space] <=> 3 CMP [periplasm] | several | - | phoE [ECO26_0297] or ompF [ECO26_1056] or ompN [ECO26_1980] or ompC [ECO26_3142] | -
3GMP transport via diffusion (extracellular to periplasm) | Guanosine 3 phosphate [extracellular space] <=> Guanosine 3 phosphate [periplasm] | several | - | ompF [ECO26_1056] or ompN [ECO26_1980] or ompC [ECO26_3142] or phoE [ECO26_0297] | -
23cAMP transport via diffusion (extracellular to periplasm) | 2',3'-Cyclic AMP [extracellular space] <=> 2',3'-Cyclic AMP [periplasm] | several | - | phoE [ECO26_0297] or ompF [ECO26_1056] or ompN [ECO26_1980] or ompC [ECO26_3142] | -
23cCMP transport via diffusion (extracellular to periplasm) | 2',3'-Cyclic CMP [extracellular space] <=> 2',3'-Cyclic CMP [periplasm] | several | - | phoE [ECO26_0297] or ompF [ECO26_1056] or ompN [ECO26_1980] or ompC [ECO26_3142] | -
23cGMP transport via diffusion (extracellular to periplasm) | 2',3'-Cyclic GMP [extracellular space] <=> 2',3'-Cyclic GMP [periplasm] | several | - | phoE [ECO26_0297] or ompF [ECO26_1056] or ompN [ECO26_1980] or ompC [ECO26_3142] | -
23cUMP transport via diffusion (extracellular to periplasm) | 2',3'-Cyclic UMP [extracellular space] <=> 2',3'-Cyclic UMP [periplasm] | several | - | phoE [ECO26_0297] or ompF [ECO26_1056] or ompN [ECO26_1980] or ompC [ECO26_3142] | -
3-hydroxypropionate transport via diffusion (extracellular to periplasm) | 3-Hydroxypropanoate [extracellular space] <=> 3-Hydroxypropanoate [periplasm] | several | - | ompN [ECO26_1980] or ompF [ECO26_1056] or ompC [ECO26_3142] or phoE [ECO26_0297] | -
4-aminobutyrate transport via diffusion (extracellular to periplasm) | 4-Aminobutanoate [extracellular space] <=> 4-Aminobutanoate [periplasm] | several | - | phoE [ECO26_0297] or ompF [ECO26_1056] or ompN [ECO26_1980] or ompC [ECO26_3142] | -
Acetoacetate transport via diffusion (extracellular to periplasm) | Acetoacetate [extracellular space] <=> Acetoacetate [periplasm] | several | - | phoE [ECO26_0297] or ompF [ECO26_1056] or ompN [ECO26_1980] or ompC [ECO26_3142] | -
Acetaldehyde transport via diffusion (extracellular to periplasm) | Acetaldehyde [extracellular space] <=> Acetaldehyde [periplasm] | several | - | phoE [ECO26_0297] or ompF [ECO26_1056] or ompN [ECO26_1980] or ompC [ECO26_3142] | -
LalaDgluMdap (tripeptide) transport via diffusion (extracellular to periplasm) | L-alanine-D-glutamate-meso-2,6-diaminoheptanedioate [extracellular space] <=> L-alanine-D-glutamate-meso-2,6-diaminoheptanedioate [periplasm] | several | - | phoE [ECO26_0297] or ompF [ECO26_1056] or ompN [ECO26_1980] or ompC [ECO26_3142] | -
N-acetyl-D-galactosamine 1-phosphate transport via diffusion (extracellular to periplasm) | N-Acetyl-D-galactosamine 1-phosphate [extracellular space] <=> N-Acetyl-D-galactosamine 1-phosphate [periplasm] | several | - | phoE [ECO26_0297] or ompF [ECO26_1056] or ompN [ECO26_1980] or ompC [ECO26_3142] | -
N-acetyl-D-galactosamine transport via diffusion (extracellular to periplasm) | N-Acetyl-D-galactosamine [extracellular space] <=> N-Acetyl-D-galactosamine [periplasm] | several | - | phoE [ECO26_0297] or ompF [ECO26_1056] or ompN [ECO26_1980] or ompC [ECO26_3142] | -
N-acetyl-D-glucosamine 1-phosphate transport via diffusion (extracellular to periplasm) | N-Acetyl-D-glucosamine 1-phosphate [extracellular space] <=> N-Acetyl-D-glucosamine 1-phosphate [periplasm] | several | - | phoE [ECO26_0297] or ompF [ECO26_1056] or ompN [ECO26_1980] or ompC [ECO26_3142] | -
3UMP transport via diffusion (extracellular to periplasm) | 3 UMP [extracellular space] <=> 3 UMP [periplasm] | several | - | phoE [ECO26_0297] or ompF [ECO26_1056] or ompN [ECO26_1980] or ompC [ECO26_3142] | -
4-hydroxyphenylacetaldehyde transport via diffusion (extracellular to periplasm) | 4-Hydroxyphenylacetaldehyde [extracellular space] <=> 4-Hydroxyphenylacetaldehyde [periplasm] | several | - | phoE [ECO26_0297] or ompF [ECO26_1056] or ompN [ECO26_1980] or ompC [ECO26_3142] | -
N-Acetyl-D-glucosamine transport via diffusion (extracellular to periplasm) | N-Acetyl-D-glucosamine [extracellular space] <=> N-Acetyl-D-glucosamine [periplasm] | several | - | phoE [ECO26_0297] or ompF [ECO26_1056] or ompN [ECO26_1980] or ompC [ECO26_3142] | -
LalaDgluMdapDala (pentapeptide) transport via diffusion (extracellular to periplasm) | L-alanine-D-glutamate-meso-2,6-diaminoheptanedioate-D-alanine [extracellular space] <=> L-alanine-D-glutamate-meso-2,6-diaminoheptanedioate-D-alanine [periplasm] | several | - | phoE [ECO26_0297] or ompF [ECO26_1056] or ompN [ECO26_1980] or ompC [ECO26_3142] | -
5-Dehydro-D-gluconate transport via diffusion (extracellular to periplasm) | 5-Dehydro-D-gluconate [extracellular space] <=> 5-Dehydro-D-gluconate [periplasm] | several | - | phoE [ECO26_0297] or ompF [ECO26_1056] or ompC [ECO26_3142] or ompN [ECO26_1980] | -
5-Methylthio-D-ribose transport via proton diffusion (extracellular to periplasm) | 5-Methylthio-D-ribose [extracellular space] <=> 5-Methylthio-D-ribose [periplasm] | several | - | ompN [ECO26_1980] or ompF [ECO26_1056] or ompC [ECO26_3142] or phoE [ECO26_0297] | -
N-acetyl-D-mannosamine transport via diffusion (extracellular to periplasm) | N-Acetyl-D-mannosamine [extracellular space] <=> N-Acetyl-D-mannosamine [periplasm] | several | - | phoE [ECO26_0297] or ompF [ECO26_1056] or ompN [ECO26_1980] or ompC [ECO26_3142] | -
N-acetylmuramate transport via diffusion (extracellular to periplasm) | N-Acetylmuramate [extracellular space] => N-Acetylmuramate [periplasm] | several | - | phoE [ECO26_0297] or ompF [ECO26_1056] or ompN [ECO26_1980] or ompC [ECO26_3142] | -
Agmatine transport via diffusion (extracellular to periplasm) | Agmatine [extracellular space] <=> Agmatine [periplasm] | several | - | phoE [ECO26_0297] or ompF [ECO26_1056] or ompN [ECO26_1980] or ompC [ECO26_3142] | -
O-Acetyl-L-serine transport via diffusion (extracellular to periplasm) | O-Acetyl-L-serine [extracellular space] <=> O-Acetyl-L-serine [periplasm] | several | - | ompN [ECO26_1980] or ompC [ECO26_3142] or phoE [ECO26_0297] or ompF [ECO26_1056] | -
Acetate transport via diffusion (extracellular to periplasm) | Acetate [extracellular space] <=> Acetate [periplasm] | several | - | phoE [ECO26_0297] or ompF [ECO26_1056] or ompN [ECO26_1980] or ompC [ECO26_3142] | -
Alpha-ketoglutarate transport via diffusion (extracellular to periplasm) | 2-Oxoglutarate [extracellular space] <=> 2-Oxoglutarate [periplasm] | several | - | phoE [ECO26_0297] or ompF [ECO26_1056] or ompN [ECO26_1980] or ompC [ECO26_3142] | -
D-alanyl-D-alanine (DalaDala) transport via diffusion (extracellular to periplasm) | D-Alanyl-D-alanine [extracellular space] <=> D-Alanyl-D-alanine [periplasm] | several | - | phoE [ECO26_0297] or ompF [ECO26_1056] or ompN [ECO26_1980] or ompC [ECO26_3142] | -
Adenine transport via diffusion (extracellular to periplasm) | Adenine [extracellular space] <=> Adenine [periplasm] | several | - | phoE [ECO26_0297] or ompF [ECO26_1056] or ompN [ECO26_1980] or ompC [ECO26_3142] | -
L-alanine transport via diffusion (extracellular to periplasm) | L-Alanine [extracellular space] <=> L-Alanine [periplasm] | several | - | phoE [ECO26_0297] or ompF [ECO26_1056] or ompN [ECO26_1980] or ompC [ECO26_3142] | -
Allantoin transport via diffusion (extracellular to periplasm) | Allantoin [extracellular space] <=> Allantoin [periplasm] | several | - | phoE [ECO26_0297] or ompF [ECO26_1056] or ompN [ECO26_1980] or ompC [ECO26_3142] | -
Allose transport via diffusion (extracellular to periplasm) | D-Allose [extracellular space] <=> D-Allose [periplasm] | several | - | phoE [ECO26_0297] or ompF [ECO26_1056] or ompN [ECO26_1980] or ompC [ECO26_3142] | -
L-arabinose transport via diffusion (extracellular to periplasm) | L-Arabinose [extracellular space] <=> L-Arabinose [periplasm] | several | - | phoE [ECO26_0297] or ompF [ECO26_1056] or ompN [ECO26_1980] or ompC [ECO26_3142] | -
L-arginine transport via diffusion (extracellular to periplasm) | L-Arginine [extracellular space] <=> L-Arginine [periplasm] | several | - | phoE [ECO26_0297] or ompF [ECO26_1056] or ompN [ECO26_1980] or ompC [ECO26_3142] | -
AMP transport via diffusion (extracellular to periplasm) | AMP [extracellular space] <=> AMP [periplasm] | several | - | ompC [ECO26_3142] or ompF [ECO26_1056] or ompN [ECO26_1980] or phoE [ECO26_0297] | -
L-ascorbate transport via diffusion (extracellular to periplasm) | L-Ascorbate [extracellular space] <=> L-Ascorbate [periplasm] | several | - | phoE [ECO26_0297] or ompF [ECO26_1056] or ompN [ECO26_1980] or ompC [ECO26_3142] | -
GlcNAc-anhMurNAc transport via diffusion (extracellular to periplasm) | N-Acetyl-D-glucosamine(anhydrous)N-Acetylmuramic acid [extracellular space] <=> N-Acetyl-D-glucosamine(anhydrous)N-Acetylmuramic acid [periplasm] | several | - | phoE [ECO26_0297] or ompF [ECO26_1056] or ompN [ECO26_1980] or ompC [ECO26_3142] | -
L-asparagine transport via diffusion (extracellular to periplasm) | L-Asparagine [extracellular space] <=> L-Asparagine [periplasm] | several | - | phoE [ECO26_0297] or ompF [ECO26_1056] or ompN [ECO26_1980] or ompC [ECO26_3142] | -
Arsenite transport via diffusion (extracellular to periplasm) | Arsenite [extracellular space] <=> Arsenite [periplasm] | several | - | phoE [ECO26_0297] or ompF [ECO26_1056] or ompN [ECO26_1980] or ompC [ECO26_3142] | -
L-aspartate transport via diffusion (extracellular to periplasm) | L-Aspartate [extracellular space] <=> L-Aspartate [periplasm] | several | - | phoE [ECO26_0297] or ompF [ECO26_1056] or ompN [ECO26_1980] or ompC [ECO26_3142] | -
Arbutin transport via diffusion (extracellular to periplasm) | Arbutin [extracellular space] => Arbutin [periplasm] | several | - | ompC [ECO26_3142] or ompN [ECO26_1980] or phoE [ECO26_0297] or ompF [ECO26_1056] | -
Beta-alanine transport via diffusion (extracellular to periplasm) | Beta-Alanine [extracellular space] <=> Beta-Alanine [periplasm] | several | - | phoE [ECO26_0297] or ompF [ECO26_1056] or ompN [ECO26_1980] or ompC [ECO26_3142] | -
Choline transport via diffusion (extracellular to periplasm) | Choline [extracellular space] <=> Choline [periplasm] | several | - | phoE [ECO26_0297] or ompF [ECO26_1056] or ompN [ECO26_1980] or ompC [ECO26_3142] | -
Biotin transport via diffusion (extracellular to periplasm) | Biotin [extracellular space] <=> Biotin [periplasm] | several | - | ompC [ECO26_3142] or ompN [ECO26_1980] or phoE [ECO26_0297] or ompF [ECO26_1056] | -
Chitobiose transport via diffusion (extracellular to periplasm) | N,N'-diacetylchitobiose [extracellular space] <=> N,N'-diacetylchitobiose [periplasm] | several | - | ompC [ECO26_3142] or ompF [ECO26_1056] or ompN [ECO26_1980] or phoE [ECO26_0297] | -
Citrate transport via diffusion (extracellular to periplasm) | Citrate [extracellular space] <=> Citrate [periplasm] | several | - | phoE [ECO26_0297] or ompF [ECO26_1056] or ompN [ECO26_1980] or ompC [ECO26_3142] | -
Butanesulfonate transport via diffusion (extracellular to periplasm) | Butanesulfonate [extracellular space] <=> Butanesulfonate [periplasm] | several | - | phoE [ECO26_0297] or ompF [ECO26_1056] or ompN [ECO26_1980] or ompC [ECO26_3142] | -
Butyrate transport via diffusion (extracellular to periplasm) | Butyrate (n-C4:0) [extracellular space] <=> Butyrate (n-C4:0) [periplasm] | several | - | phoE [ECO26_0297] or ompF [ECO26_1056] or ompN [ECO26_1980] or ompC [ECO26_3142] | -
Calcium (Ca+2) transport via diffusion (extracellular to periplasm) | Calcium [extracellular space] <=> Calcium [periplasm] | several | 3.6.3.8 | phoE [ECO26_0297] or ompF [ECO26_1056] or ompN [ECO26_1980] or ompC [ECO26_3142] | -
Chloride (Cl-1) transport via diffusion (extracellular to periplasm) | Chloride [extracellular space] <=> Chloride [periplasm] | several | - | phoE [ECO26_0297] or ompF [ECO26_1056] or ompN [ECO26_1980] or ompC [ECO26_3142] | -
CMP transport via diffusion (extracellular to periplasm) | CMP [extracellular space] <=> CMP [periplasm] | several | - | phoE [ECO26_0297] or ompF [ECO26_1056] or ompN [ECO26_1980] or ompC [ECO26_3142] | -
Chloramphenicol transport via diffusion (extracellular to periplasm) | Chloramphenicol [extracellular space] <=> Chloramphenicol [periplasm] | several | - | ompN [ECO26_1980] or ompC [ECO26_3142] or ompF [ECO26_1056] or phoE [ECO26_0297] | -
CO2 transport via diffusion (extracellular to periplasm) | CO2 [extracellular space] <=> CO2 [periplasm] | several | - | phoE [ECO26_0297] or ompF [ECO26_1056] or ompN [ECO26_1980] or ompC [ECO26_3142] | -
Cadmium (Cd+2) transport via diffusion (extracellular to periplasm) | Cadmium [extracellular space] <=> Cadmium [periplasm] | several | - | phoE [ECO26_0297] or ompF [ECO26_1056] or ompN [ECO26_1980] or ompC [ECO26_3142] | -
Cobalt (Co+2) transport via diffusion (extracellular to periplasm) | Co2+ [extracellular space] <=> Co2+ [periplasm] | several | - | phoE [ECO26_0297] or ompF [ECO26_1056] or ompN [ECO26_1980] or ompC [ECO26_3142] | -
L-Cysteinylglycine transport via diffusion (extracellular to periplasm) | Cys Gly [extracellular space] <=> Cys Gly [periplasm] | several | - | phoE [ECO26_0297] or ompF [ECO26_1056] or ompN [ECO26_1980] or ompC [ECO26_3142] | -
DGMP transport via diffusion (extracellular to periplasm) | DGMP [extracellular space] <=> DGMP [periplasm] | several | - | phoE [ECO26_0297] or ompF [ECO26_1056] or ompN [ECO26_1980] or ompC [ECO26_3142] | -
Deoxyguanosine transport via diffusion (extracellular to periplasm) | Deoxyguanosine [extracellular space] <=> Deoxyguanosine [periplasm] | several | - | phoE [ECO26_0297] or ompF [ECO26_1056] or ompN [ECO26_1980] or ompC [ECO26_3142] | -
Cytidine transport via diffusion (extracellular to periplasm) | Cytidine [extracellular space] <=> Cytidine [periplasm] | several | - | phoE [ECO26_0297] or ompF [ECO26_1056] or ompN [ECO26_1980] or ompC [ECO26_3142] | -
Dihydroxyacetone transport via diffusion (extracellular to periplasm) | Dihydroxyacetone [extracellular space] <=> Dihydroxyacetone [periplasm] | several | - | phoE [ECO26_0297] or ompF [ECO26_1056] or ompN [ECO26_1980] or ompC [ECO26_3142] | -
D-lactate transport via diffusion (extracellular to periplasm) | D-Lactate [extracellular space] <=> D-Lactate [periplasm] | several | - | phoE [ECO26_0297] or ompF [ECO26_1056] or ompN [ECO26_1980] or ompC [ECO26_3142] | -
D-Alanine transport via diffusion (extracellular to periplasm) | D-Alanine [extracellular space] <=> D-Alanine [periplasm] | several | - | phoE [ECO26_0297] or ompF [ECO26_1056] or ompN [ECO26_1980] or ompC [ECO26_3142] | -
DAMP transport via diffusion (extracellular to periplasm) | DAMP [extracellular space] <=> DAMP [periplasm] | several | - | phoE [ECO26_0297] or ompF [ECO26_1056] or ompN [ECO26_1980] or ompC [ECO26_3142] | -
1,5-Diaminopentane transport via diffusion (extracellular to periplasm) | 1,5-Diaminopentane [extracellular space] <=> 1,5-Diaminopentane [periplasm] | several | - | phoE [ECO26_0297] or ompF [ECO26_1056] or ompN [ECO26_1980] or ompC [ECO26_3142] | -
Decanoate transport via diffusion (extracellular to periplasm) | Decanoate (n-C10:0) [extracellular space] <=> Decanoate (n-C10:0) [periplasm] | several | - | phoE [ECO26_0297] or ompF [ECO26_1056] or ompN [ECO26_1980] or ompC [ECO26_3142] | -
DCMP transport via diffusion (extracellular to periplasm) | DCMP [extracellular space] <=> DCMP [periplasm] | several | - | phoE [ECO26_0297] or ompF [ECO26_1056] or ompN [ECO26_1980] or ompC [ECO26_3142] | -
DIMP transport via diffusion (extracellular to periplasm) | DIMP C10H12N4O7P [extracellular space] <=> DIMP C10H12N4O7P [periplasm] | several | - | phoE [ECO26_0297] or ompF [ECO26_1056] or ompN [ECO26_1980] or ompC [ECO26_3142] | -
Deoxyinosine transport via diffusion (extracellular to periplasm) | Deoxyinosine [extracellular space] <=> Deoxyinosine [periplasm] | several | - | phoE [ECO26_0297] or ompF [ECO26_1056] or ompN [ECO26_1980] or ompC [ECO26_3142] | -
2-dehydro-3-deoxy-D-gluconate transport via diffusion (extracellular to periplasm) | 2-Dehydro-3-deoxy-D-gluconate [extracellular space] <=> 2-Dehydro-3-deoxy-D-gluconate [periplasm] | several | - | ompF [ECO26_1056] or ompN [ECO26_1980] or ompC [ECO26_3142] or phoE [ECO26_0297] | -
Dimethyl sulfoxide transport via diffusion (extracellular to periplasm) | Dimethyl sulfoxide [extracellular space] <=> Dimethyl sulfoxide [periplasm] | several | - | phoE [ECO26_0297] or ompF [ECO26_1056] or ompN [ECO26_1980] or ompC [ECO26_3142] | -
Dimethyl sulfide transport via diffusion (extracellular to periplasm) | Dimethyl sulfide [extracellular space] <=> Dimethyl sulfide [periplasm] | several | - | phoE [ECO26_0297] or ompF [ECO26_1056] or ompN [ECO26_1980] or ompC [ECO26_3142] | -
D-carnitine transport via diffusion (extracellular to periplasm) | D-Carnitine [extracellular space] <=> D-Carnitine [periplasm] | several | - | ompN [ECO26_1980] or ompC [ECO26_3142] or ompF [ECO26_1056] or phoE [ECO26_0297] | -
Dopamine transport via diffusion (extracellular to periplasm) | Dopamine [extracellular space] <=> Dopamine [periplasm] | several | - | phoE [ECO26_0297] or ompF [ECO26_1056] or ompN [ECO26_1980] or ompC [ECO26_3142] | -
Doxorubicin transport via diffusion (extracellular to periplasm) | Doxorubicin [extracellular space] <=> Doxorubicin [periplasm] | several | - | ompN [ECO26_1980] or ompC [ECO26_3142] or ompF [ECO26_1056] or phoE [ECO26_0297] | -
D-serine transport via diffusion (extracellular to periplasm) | D-Serine [extracellular space] <=> D-Serine [periplasm] | several | - | phoE [ECO26_0297] or ompF [ECO26_1056] or ompN [ECO26_1980] or ompC [ECO26_3142] | -
DTMP transport via diffusion (extracellular to periplasm) | DTMP [extracellular space] <=> DTMP [periplasm] | several | - | phoE [ECO26_0297] or ompF [ECO26_1056] or ompN [ECO26_1980] or ompC [ECO26_3142] | -
DUMP transport via diffusion (extracellular to periplasm) | DUMP [extracellular space] <=> DUMP [periplasm] | several | - | phoE [ECO26_0297] or ompF [ECO26_1056] or ompN [ECO26_1980] or ompC [ECO26_3142] | -
Ethanolamine transport via diffusion (extracellular) | Ethanolamine [extracellular space] <=> Ethanolamine [periplasm] | several | - | phoE [ECO26_0297] or ompF [ECO26_1056] or ompN [ECO26_1980] or ompC [ECO26_3142] | -
L-carnitine transport via diffusion (extracellular to periplasm) | L-Carnitine [extracellular space] <=> L-Carnitine [periplasm] | several | - | phoE [ECO26_0297] or ompF [ECO26_1056] or ompN [ECO26_1980] or ompC [ECO26_3142] | -
Ethanesulfonate transport via diffusion (extracellular to periplasm) | Ethanesulfonate [extracellular space] <=> Ethanesulfonate [periplasm] | several | - | phoE [ECO26_0297] or ompF [ECO26_1056] or ompN [ECO26_1980] or ompC [ECO26_3142] | -
Ethanol transport via diffusion (extracellular to periplasm) | Ethanol [extracellular space] <=> Ethanol [periplasm] | several | - | phoE [ECO26_0297] or ompF [ECO26_1056] or ompN [ECO26_1980] or ompC [ECO26_3142] | -
Fructose 6-phosphate transport via diffusion (extracellular to periplasm) | D-Fructose 6-phosphate [extracellular space] <=> D-Fructose 6-phosphate [periplasm] | several | - | phoE [ECO26_0297] or ompF [ECO26_1056] or ompN [ECO26_1980] or ompC [ECO26_3142] | -
Cytosine transport via diffusion (extracellular to periplasm) | Cytosine [extracellular space] <=> Cytosine [periplasm] | several | - | phoE [ECO26_0297] or ompF [ECO26_1056] or ompN [ECO26_1980] or ompC [ECO26_3142] | -
Formaldehyde transport via diffusion (extracellular to periplasm) | Formaldehyde [extracellular space] <=> Formaldehyde [periplasm] | several | - | phoE [ECO26_0297] or ompF [ECO26_1056] or ompN [ECO26_1980] or ompC [ECO26_3142] | -
Iron (II) transport via diffusion (extracellular to periplasm) | Fe2+ [extracellular space] <=> Fe2+ [periplasm] | several | - | phoE [ECO26_0297] or ompF [ECO26_1056] or ompN [ECO26_1980] or ompC [ECO26_3142] | -
Formate transport via diffusion (extracellular to periplasm) | Formate [extracellular space] <=> Formate [periplasm] | several | - | phoE [ECO26_0297] or ompF [ECO26_1056] or ompN [ECO26_1980] or ompC [ECO26_3142] | -
Fructoselysine transporter via diffusion (extracellular) | Fructoselysine [extracellular space] <=> Fructoselysine [periplasm] | several | - | phoE [ECO26_0297] or ompF [ECO26_1056] or ompN [ECO26_1980] or ompC [ECO26_3142] | -
D-fructuronate transport via diffusion (extracellular) | D-Fructuronate [extracellular space] <=> D-Fructuronate [periplasm] | several | - | phoE [ECO26_0297] or ompF [ECO26_1056] or ompN [ECO26_1980] or ompC [ECO26_3142] | -
Iron (III) transport via diffusion (extracellular to periplasm) | Iron (Fe3+) [extracellular space] <=> Iron (Fe3+) [periplasm] | several | - | phoE [ECO26_0297] or ompF [ECO26_1056] or ompN [ECO26_1980] or ompC [ECO26_3142] | -
D-fructose transport via diffusion (extracellular to periplasm) | D-Fructose [extracellular space] <=> D-Fructose [periplasm] | several | - | phoE [ECO26_0297] or ompF [ECO26_1056] or ompN [ECO26_1980] or ompC [ECO26_3142] | -
Copper (Cu+2) transport via diffusion (extracellular to periplasm) | Copper [extracellular space] <=> Copper [periplasm] | several | - | ompC [ECO26_3142] or phoE [ECO26_0297] or ompF [ECO26_1056] or ompN [ECO26_1980] | -
L-fucose transport via diffusion (extracellular to periplasm) | L-Fucose [extracellular space] <=> L-Fucose [periplasm] | several | - | phoE [ECO26_0297] or ompF [ECO26_1056] or ompN [ECO26_1980] or ompC [ECO26_3142] | -
Fumarate transport via diffusion (extracellular to periplasm) | Fumarate [extracellular space] <=> Fumarate [periplasm] | several | - | phoE [ECO26_0297] or ompF [ECO26_1056] or ompN [ECO26_1980] or ompC [ECO26_3142] | -
Fusidic acid transport via diffusion (extracellular to periplasm) | Fusidic acid [extracellular space] <=> Fusidic acid [periplasm] | several | - | ompN [ECO26_1980] or ompC [ECO26_3142] or ompF [ECO26_1056] or phoE [ECO26_0297] | -
D-galactarte transport via diffusion (extracellular to periplasm) | D-Galactarate [extracellular space] <=> D-Galactarate [periplasm] | several | - | phoE [ECO26_0297] or ompF [ECO26_1056] or ompN [ECO26_1980] or ompC [ECO26_3142] | -
D-glucose 1-phosphate transport via diffusion | D-Glucose 1-phosphate [extracellular space] <=> D-Glucose 1-phosphate [periplasm] | several | - | phoE [ECO26_0297] or ompF [ECO26_1056] or ompN [ECO26_1980] or ompC [ECO26_3142] | -
Galactitol transport via diffusion (extracellular to periplasm) | Galactitol [extracellular space] <=> Galactitol [periplasm] | several | - | phoE [ECO26_0297] or ompF [ECO26_1056] or ompN [ECO26_1980] or ompC [ECO26_3142] | -
Copper (Cu+1) transport via diffusion (extracellular to periplasm) | Cu+ [extracellular space] <=> Cu+ [periplasm] | several | - | phoE [ECO26_0297] or ompF [ECO26_1056] or ompN [ECO26_1980] or ompC [ECO26_3142] | -
D-galacturonate transport via diffusion (extracellular to periplasm) | D-Galacturonate [extracellular space] <=> D-Galacturonate [periplasm] | several | - | phoE [ECO26_0297] or ompF [ECO26_1056] or ompN [ECO26_1980] or ompC [ECO26_3142] | -
D-galactose transport via diffusion (extracellular to periplasm) | D-Galactose [extracellular space] <=> D-Galactose [periplasm] | several | - | phoE [ECO26_0297] or ompF [ECO26_1056] or ompN [ECO26_1980] or ompC [ECO26_3142] | -
D-glucosamine 6-phosphate transport via diffusion (extracellular to periplasm) | D-Glucosamine 6-phosphate [extracellular space] <=> D-Glucosamine 6-phosphate [periplasm] | several | - | phoE [ECO26_0297] or ompF [ECO26_1056] or ompN [ECO26_1980] or ompC [ECO26_3142] | -
D-glucosamine transport via diffusion (extracellular to periplasm) | D-Glucosamine [extracellular space] <=> D-Glucosamine [periplasm] | several | - | phoE [ECO26_0297] or ompF [ECO26_1056] or ompN [ECO26_1980] or ompC [ECO26_3142] | -
Glycero-3-phosphocholine transport via diffusion (extracellular to periplasm) | Sn-Glycero-3-phosphocholine [extracellular space] <=> Sn-Glycero-3-phosphocholine [periplasm] | several | - | phoE [ECO26_0297] or ompF [ECO26_1056] or ompN [ECO26_1980] or ompC [ECO26_3142] | -
Gamma-butyrobetaine transport via diffusion (extracellular to periplasm) | Gamma-butyrobetaine [extracellular space] <=> Gamma-butyrobetaine [periplasm] | several | - | phoE [ECO26_0297] or ompF [ECO26_1056] or ompN [ECO26_1980] or ompC [ECO26_3142] | -
Glycero-3-phosphoethanolamine transport via diffusion (extracellular to periplasm) | Sn-Glycero-3-phosphoethanolamine [extracellular space] <=> Sn-Glycero-3-phosphoethanolamine [periplasm] | several | - | ompF [ECO26_1056] or ompN [ECO26_1980] or ompC [ECO26_3142] or phoE [ECO26_0297] | -
Cyanide transport via diffusion (extracellular to periplasm) | Hydrogen cyanide [extracellular space] <=> Hydrogen cyanide [periplasm] | several | - | phoE [ECO26_0297] or ompF [ECO26_1056] or ompN [ECO26_1980] or ompC [ECO26_3142] | -
Glycerophoglycerol transport via diffusion (extracellular to periplasm) | Glycerophosphoglycerol [extracellular space] <=> Glycerophosphoglycerol [periplasm] | several | - | phoE [ECO26_0297] or ompF [ECO26_1056] or ompN [ECO26_1980] or ompC [ECO26_3142] | -
GDP transport via diffusion (extracellular to periplasm) | GDP [extracellular space] <=> GDP [periplasm] | several | - | ompN [ECO26_1980] or ompC [ECO26_3142] or ompF [ECO26_1056] or phoE [ECO26_0297] | -
Glycero-3-phospho-1-inositol transport via diffusion (extracellular to periplasm) | Sn-Glycero-3-phospho-1-inositol [extracellular space] <=> Sn-Glycero-3-phospho-1-inositol [periplasm] | several | - | phoE [ECO26_0297] or ompF [ECO26_1056] or ompN [ECO26_1980] or ompC [ECO26_3142] | -
Glycerophosphserine transport via diffusion (extracellular to periplasm) | Glycerophosphoserine [extracellular space] <=> Glycerophosphoserine [periplasm] | several | - | phoE [ECO26_0297] or ompF [ECO26_1056] or ompN [ECO26_1980] or ompC [ECO26_3142] | -
Glucose 6-phosphate transport via diffusion (extracellular to periplasm) | D-Glucose 6-phosphate [extracellular space] <=> D-Glucose 6-phosphate [periplasm] | several | - | phoE [ECO26_0297] or ompF [ECO26_1056] or ompN [ECO26_1980] or ompC [ECO26_3142] | -
Cyanate transport via diffusion (extracellular to periplasm) | Cyanate [extracellular space] <=> Cyanate [periplasm] | several | - | phoE [ECO26_0297] or ompF [ECO26_1056] or ompN [ECO26_1980] or ompC [ECO26_3142] | -
D-gluconate transport via diffusion (extracellular to periplasm) | D-Gluconate [extracellular space] <=> D-Gluconate [periplasm] | several | - | phoE [ECO26_0297] or ompF [ECO26_1056] or ompN [ECO26_1980] or ompC [ECO26_3142] | -
D-galactose 1-phosphate transport via diffusion (extracellular to periplasm) | Alpha-D-Galactose 1-phosphate [extracellular space] <=> Alpha-D-Galactose 1-phosphate [periplasm] | several | - | phoE [ECO26_0297] or ompF [ECO26_1056] or ompN [ECO26_1980] or ompC [ECO26_3142] | -
Beta D-galactose transport via diffusion (extracellular to periplasm) | Beta D-Galactose [extracellular space] <=> Beta D-Galactose [periplasm] | several | - | phoE [ECO26_0297] or ompF [ECO26_1056] or ompN [ECO26_1980] or ompC [ECO26_3142] | -
L-galactonate transport via diffusion (extracellular to periplasm) | L-Galactonate [extracellular space] <=> L-Galactonate [periplasm] | several | - | ompC [ECO26_3142] or ompN [ECO26_1980] or ompF [ECO26_1056] or phoE [ECO26_0297] | -
D-galactonate transport via diffusion (extracellular to periplasm) | D-Galactonate [extracellular space] <=> D-Galactonate [periplasm] | several | - | phoE [ECO26_0297] or ompF [ECO26_1056] or ompN [ECO26_1980] or ompC [ECO26_3142] | -
D-glucarate transport via diffusion (extracellular to periplasm) | D-Glucarate [extracellular space] <=> D-Glucarate [periplasm] | several | - | phoE [ECO26_0297] or ompF [ECO26_1056] or ompN [ECO26_1980] or ompC [ECO26_3142] | -
D-glucuronate 1-phosphate transport via diffusion (extracellular to periplasm) | D-Glucuronate 1-phosphate [extracellular space] <=> D-Glucuronate 1-phosphate [periplasm] | several | - | phoE [ECO26_0297] or ompF [ECO26_1056] or ompN [ECO26_1980] or ompC [ECO26_3142] | -
D-glucuronat transport via diffusion (extracellular to periplasm) | D-Glucuronate [extracellular space] <=> D-Glucuronate [periplasm] | several | - | phoE [ECO26_0297] or ompF [ECO26_1056] or ompN [ECO26_1980] or ompC [ECO26_3142] | -
Glucose transport via diffusion (extracellular to periplasm) | D-Glucose [extracellular space] <=> D-Glucose [periplasm] | several | - | phoE [ECO26_0297] or ompF [ECO26_1056] or ompN [ECO26_1980] or ompC [ECO26_3142] | -
L-glutamine transport via diffusion (extracellular to periplasm) | L-Glutamine [extracellular space] <=> L-Glutamine [periplasm] | several | - | phoE [ECO26_0297] or ompF [ECO26_1056] or ompN [ECO26_1980] or ompC [ECO26_3142] | -
Glycerol transport via diffusion (extracellular to periplasm) | Glycerol [extracellular space] <=> Glycerol [periplasm] | several | - | phoE [ECO26_0297] or ompF [ECO26_1056] or ompN [ECO26_1980] or ompC [ECO26_3142] | -
Glycine transport via diffusion (extracellular to periplasm) | Glycine [extracellular space] <=> Glycine [periplasm] | several | - | phoE [ECO26_0297] or ompF [ECO26_1056] or ompN [ECO26_1980] or ompC [ECO26_3142] | -
D-cysteine transport via diffusion (extracellular to periplasm) | D-Cysteine [extracellular space] <=> D-Cysteine [periplasm] | several | - | phoE [ECO26_0297] or ompF [ECO26_1056] or ompN [ECO26_1980] or ompC [ECO26_3142] | -
GMP transport via diffusion (extracellular to periplasm) | GMP [extracellular space] <=> GMP [periplasm] | several | - | ompN [ECO26_1980] or ompC [ECO26_3142] or phoE [ECO26_0297] or ompF [ECO26_1056] | -
L-glutamate transport via diffusion (extracellular to periplasm) | L-Glutamate [extracellular space] <=> L-Glutamate [periplasm] | several | - | phoE [ECO26_0297] or ompF [ECO26_1056] or ompN [ECO26_1980] or ompC [ECO26_3142] | -
Glyceraldehyde transport via diffusion (extracellular to periplasm) | D-Glyceraldehyde [extracellular space] <=> D-Glyceraldehyde [periplasm] | several | - | phoE [ECO26_0297] or ompF [ECO26_1056] or ompN [ECO26_1980] or ompC [ECO26_3142] | -
Glycine betaine transport via diffusion (extracellular to periplasm) | Glycine betaine [extracellular space] <=> Glycine betaine [periplasm] | several | - | phoE [ECO26_0297] or ompF [ECO26_1056] or ompN [ECO26_1980] or ompC [ECO26_3142] | -